MNXR108065: ATP:[acetyl-CoA carboxylase] phosphotransferase

Reaction: H(+) + ATP + [Acetyl-CoA carboxylase] = ADP + [Acetyl-CoA carboxylase] phosphate
Mass and charge balanced.
Compounds:
- H(+) (MNXM1; mnx:PROTON), H, charge 1, SMILES [H+]
- ATP (MNXM3; chebi:30616), C10H12N5O13P3, charge -4, SMILES NC1=NC=NC2=C1N=CN2[C@@H]1O[C@H](COP(=O)([O-])OP(=O)([O-])OP(=O)([O-])[O-])[C@@H](O)[C@H]1O
- [Acetyl-CoA carboxylase] (MNXM571; keggC:C01139), C4H6N2O3*2, charge 0, SMILES [*]NC(=O)[C@H](CO)NC([*])=O
- ADP (MNXM40333; chebi:456216), C10H12N5O10P2, charge -3, SMILES NC1=NC=NC2=C1N=CN2[C@@H]1O[C@H](COP(=O)([O-])OP(=O)([O-])[O-])[C@@H](O)[C@H]1O
- [Acetyl-CoA carboxylase] phosphate (MNXM92056; keggC:C01247), C4H7N2O6P*2, charge 0, SMILES [*]NC(=O)[C@H](COP(=O)(O)O)NC([*])=O
EC numbers: 2.7.11.27 (Transferred entry: 2.7.11.31)

The same reaction in each source database:
- ModelSEED rxn06355 (ATP:[acetyl-CoA carboxylase] phosphotransferase; ACK2; ACK3; AMPK; I-peptide kinase; R03272; STK5; [acetyl-CoA carboxylase] kinase; acetyl coenzyme A carboxylase kinase (phosphorylating); acetyl-CoA carboxylase bound kinase; acetyl-CoA carboxylase kinase; acetyl-CoA carboxylase kinase (cAMP-independent); acetyl-CoA carboxylase kinase 2; acetyl-CoA carboxylase kinase-2; acetyl-CoA carboxylase kinase-3 (AMP-activated); acetyl-coenzyme A carboxylase kinase): ATP + [Acetyl-CoA carboxylase] = ADP + H+ + [Acetyl-CoA carboxylase] phosphate
